Curated chemical-gene interactions, Comparative Toxicogenomics Database
Organism: Rattus norvegicus

Interactions in context:
- the compound affects the reaction [PTPN11 protein affects the reaction [EDN1 protein results in increased phosphorylation of and results in increased activity of EGFR protein]] (PMID 16261333)
- the compound inhibits the reaction [Hydrogen Peroxide results in increased activity of MAPK1 protein] (PMID 15574683)
- the compound inhibits the reaction [Phenylephrine results in increased phosphorylation of MAPK1 protein] (PMID 16760267)
- the compound inhibits the reaction [Hydrogen Peroxide results in increased activity of MAPK10 protein] (PMID 15574683)
- the compound inhibits the reaction [Hydrogen Peroxide results in increased activity of MAPK3 protein] (PMID 15574683)
- the compound inhibits the reaction [Phenylephrine results in increased phosphorylation of MAPK3 protein] (PMID 16760267)
- the compound inhibits the reaction [Hydrogen Peroxide results in increased activity of MAPK8 protein] (PMID 15574683)
- the compound inhibits the reaction [Hydrogen Peroxide results in increased activity of MAPK9 protein] (PMID 15574683)
- the compound inhibits the reaction [Adenosine Triphosphate results in increased activity of MMP9 protein] (PMID 20195827)

Compound: N-(2(R)-2-(hydroxamidocarbonylmethyl)-4-methylpentanoyl)-L-tryptophan methylamide (MeSH C078131)
